6-phospho-beta-glucosidase
Rhea reaction RHEA:10772

Enzyme classification: EC 3.2.1.86, 6-phospho-beta-glucosidase
Equation: 6-phospho-beta-D-glucosyl-(1->4)-D-glucose + H2O = D-glucose 6-phosphate + D-glucose
Participants:
- 6-phospho-beta-D-glucosyl-(1->4)-D-glucose [6-phosphonato-β-D-glucosyl-(1→4)-D-glucose(2−)]: CHEBI:58312; formula C12H21O14P, charge -2; SMILES O=P([O-])([O-])OC[C@H]1O[C@@H](O[C@H]2[C@H](O)[C@@H](O)C(O)O[C@@H]2CO)[C@H](O)[C@@H](O)[C@@H]1O
- H2O [water]: CHEBI:15377; formula H2O, charge 0; SMILES O
- D-glucose 6-phosphate [D-glucopyranose 6-phosphate(2−)]: CHEBI:61548; formula C6H11O9P, charge -2; SMILES O=P([O-])([O-])OC[C@H]1OC(O)[C@H](O)[C@@H](O)[C@@H]1O
- D-glucose [D-glucopyranose]: CHEBI:4167; formula C6H12O6, charge 0; SMILES OC[C@H]1OC(O)[C@H](O)[C@@H](O)[C@@H]1O
Reaction SMILES (left to right): O=P([O-])([O-])OC[C@H]1O[C@@H](O[C@H]2[C@H](O)[C@@H](O)C(O)O[C@@H]2CO)[C@H](O)[C@@H](O)[C@@H]1O.[H]O[H]>>O=P([O-])([O-])OC[C@H]1OC(O)[C@H](O)[C@@H](O)[C@@H]1O.OC[C@H]1OC(O)[C@H](O)[C@@H](O)[C@@H]1O
Status: approved, chemically balanced.
Gene Ontology function: GO:0008706 6-phospho-beta-glucosidase activity
Cross-references: EcoCyc 6-PHOSPHO-BETA-GLUCOSIDASE-RXN; MetaCyc 6-PHOSPHO-BETA-GLUCOSIDASE-RXN; KEGG R00839

Enzymes curated in Swiss-Prot (12 proteins, 5 organisms):
- Escherichia coli (strain K12): bglB, 6-phospho-beta-glucosidase BglB (P11988); chbF, 6-phospho-beta-glucosidase (P17411; physiological direction left-to-right; experimental; PMID:10572139); ascB, 6-phospho-beta-glucosidase AscB (P24240); bglA, 6-phospho-beta-glucosidase BglA (Q46829)
- Bacillus subtilis (strain 168): gmuD, 6-phospho-beta-glucosidase GmuD (O05508); bglH, Aryl-phospho-beta-D-glucosidase BglH (P40740); bglC, Aryl-phospho-beta-D-glucosidase BglC (P42403); bglA, Aryl-phospho-beta-D-glucosidase BglA (P42973); licH, Probable 6-phospho-beta-glucosidase (P46320)
- Clostridium longisporum: abgA, 6-phospho-beta-glucosidase (Q46130)
- Dickeya chrysanthemi (Pectobacterium chrysanthemi) (Erwinia chrysanthemi): arbB, 6-phospho-beta-glucosidase (P26206)
- Thermotoga maritima (strain ATCC 43589 / DSM 3109 / JCM 10099 / NBRC 100826 / MSB8): bglT, 6-phospho-beta-glucosidase BglT (Q9X108)

Literature: PMID:4624114
